Complement C2-B (Complement C2, C2, UniProt P06681)

Organism: Homo sapiens
EC: 3.4.21.43

Function
Component C2 which is part of the classical pathway of the complement system is cleaved by activated factor C1 into two fragments: C2b and C2a. C2a, a serine protease, then combines with complement factor C4b to generate the C3 or C5 convertase.

Reactions it takes part in
Complement C2 => C3C5 convertase (2) + Complement C2-B
Complement C2 with Mg++ => Complement C2-A + Complement C2-B